Disease: Spondyloepiphyseal dysplasia tarda
KEGG disease H00760
Category: Congenital malformation

X-linked spondyloepiphyseal dysplasia tarda is a rare osteochondrodysplasia characterized by disproportionately short stature with short trunk. The symptoms of this condition appear later in childhood between ages 3 and 12.

Genes
TRAPPC2 (trafficking protein particle complex subunit 2)

Parent group
Spondyloepiphyseal dysplasia

Classification
Human diseases in ICD-11 classification > 20 Developmental anomalies > Multiple developmental anomalies or syndromes > LD24  Syndromes with skeletal anomalies as a major feature

Cross-references
ICD-11: LD24.3
MeSH: D010009
OMIM: 313400

References
Tiller GE and Hannig VL. X-Linked Spondyloepiphyseal Dysplasia Tarda GeneReviews (1993)
Guo H et al. A novel RNA-splicing mutation in TRAPPC2 gene causing x-linked spondyloepiphyseal dysplasia tarda in a large Chinese family. J Genet 88:87-91 (2009) doi:10.1007/s12041-009-0012-3
Zong M et al. The adaptor function of TRAPPC2 in mammalian TRAPPs explains TRAPPC2-associated SEDT and TRAPPC9-associated congenital intellectual disability. PLoS One 6:e23350 (2011) doi:10.1371/journal.pone.0023350
